Organism: Homo sapiens
Source: DisGeNet, disease

Members (2):
- RRM2B, TYMP

Category: Mngie Without Leukoencephalopathy